Kinetic measurements of one enzymatic reaction
Dictyostelium discoideum: UMP/CMP kinase (EC 2.7.4.14).
  forward direction; recombinant; pH 7.4, 37 °C; Km(beta-L-2',3'-Dideoxy-3'-thiacytidine-monophosphate) 0.002 ± 0.0005 M, concentration(unknown compound) 1.7e-07 M, kcat 10 ± 3 s^-1, concentration(beta-L-2',3'-Dideoxy-3'-thiacytidine-monophosphate) 0 to 0.002 M, kcat/Km(beta-L-2',3'-Dideoxy-3'-thiacytidine-monophosphate) 5000 ± 500 M^-1 s^-1, concentration(ATP) 0.001 M, Vmax 0.0004167 ± 8.333e-05 mol s^-1 g^-1
Homo sapiens: UMP/CMP kinase (EC 2.7.4.14).
  forward direction; recombinant; pH 7.4, 37 °C; kcat/Km(beta-L-2',3'-Dideoxy-3'-thiacytidine-monophosphate) 2.8e+05 ± 3e+04 M^-1 s^-1, Km(beta-L-2',3'-Dideoxy-3'-thiacytidine-monophosphate) 0.00015 ± 2e-05 M, concentration(ATP) 0.001 M, concentration(beta-L-2',3'-Dideoxy-3'-thiacytidine-monophosphate) 0 to 0.002 M, concentration(unknown compound) 1.7e-07 M, kcat 36 ± 4 s^-1, Vmax 0.001667 ± 0.0001667 mol s^-1 g^-1
  forward direction; recombinant; pH 7.4, 37 °C; kcat 14 ± 3 s^-1, concentration(ATP) 0.001 M, Vmax 0.0002833 ± 5e-05 mol s^-1 g^-1, kcat/Km(beta-L-2',3'-Dideoxy-3'-thiacytidine-monophosphate) 4.6e+04 ± 4000 M^-1 s^-1, concentration(beta-L-2',3'-Dideoxy-3'-thiacytidine-monophosphate) 0 to 0.002 M, Km(beta-L-2',3'-Dideoxy-3'-thiacytidine-monophosphate) 0.0003 ± 5e-05 M, concentration(unknown compound) 1.7e-07 M

Reaction: ATP + beta-L-2',3'-Dideoxy-3'-thiacytidine-monophosphate <-> ADP + beta-L-2',3'-Dideoxy-3'-thiacytidine-diphosphate (SABIO-RK)